Organism: Homo sapiens
Assembly: Heterotrimer

Components:
PRKAA2 (5'-AMP-activated protein kinase catalytic subunit alpha-2, UniProt P54646), 1 copy
PRKAG3 (5'-AMP-activated protein kinase subunit gamma-3, UniProt Q9UGI9), 1 copy
PRKAB1 (5'-AMP-activated protein kinase subunit beta-1, UniProt Q9Y478), 1 copy

EC: 2.7.11.1
Rhea reactions: RHEA:46608
Reactome: R-HSA-6805467, R-HSA-380961
ChEMBL targets: CHEMBL4106159
hu.MAP: huMAP3_01652.1
Evidence: biological system reconstruction evidence based on paralogy evidence used in manual assertion (ECO:0005546)
References: PMID 25412657, PMID 30423971

Complex: AMPK complex, alpha2-beta1-gamma3 variant
Complex Portal accession: CPX-5843
Also called: AMPK complex; AMP-activated protein kinase complex

Energy sensor serine/threonine kinase that plays a key role in regulating cellular energy metabolism. Energy stress manifests as a drop in the ratio of adenosine triphosphate (ATP) to AMP/ADP, which activates AMPK's kinase activity, allowing it to upregulate ATP-generating catabolic pathways and to reduce energy-consuming catabolic pathways and cellular programs: inhibits protein, carbohydrate and lipid biosynthesis, as well as cell growth and proliferation. AMPK acts via direct phosphorylation of metabolic enzymes, and by longer-term effects via phosphorylation of transcription regulators.

Properties: Heterotrimer consisting of a catalytic alpha-subunit (PRKAA1 or PRKAA2), a scaffolding beta-subunit (PRKAB1 or PRKAB2) and a regulatory gamma-subunit (PRKAG1, PRKAG2 or PRKAG3) subunits. The beta scaffolding subunit mediates AMPK assembly by bridging alpha and gamma subunits. Alterations in AMP/ATP ratio are sensed by the gamma subunit through four cystathionine beta-synthase (CBS) motifs forming three AMP binding sites, two of which are exchangeable with ATP. The alpha catalytic subunit contains an N-terminal Ser/Thr kinase domain (KD), a putative autoinhibitory domain (AID) and a C-terminal region required for beta subunit binding. AMPK is activated (approximately 1000-fold) via phosphorylation of a conserved threonine in the activation loop of the KD by upstream protein kinases. Binding of AMP to the non-catalytic gamma subunit results in allosteric activation, inducing phosphorylation on Thr-172 of the alpha subunit.

Gene Ontology: AMP-activated protein kinase activity (GO:0004679); ATP binding (GO:0005524); nucleotide-activated protein kinase complex (GO:0031588); AMP binding (GO:0016208)